Eicosanoids
Homo sapiens, Comparative Toxicogenomics Database, MeSH D015777

Eicosanoids affects the activity of protein:
- TRPV4 (PMID 19666518)

Interactions in context:
- PTGS2 protein results in increased metabolism of Eicosanoids (PMID 21916491)
